The Channel-forming Oxyopinin Peptide (Oxyopinin) Family (TC 1.C.68)

Transporter Classification Database family. Class 1: Channels/Pores; subclass 1.C: Pore-Forming Toxins (Proteins and Peptides).

Oxyopinins are cationic amphipathic peptides with antimicrobial, hemolytic, and insecticidal activities. They are from the venome of the wolf spider, Oxyopes kitabensis (Corzo et al., 2002). Corzo et al. report that they are similar in sequence to the ant venome insecticidal peptide, ponericin-L2 (P82422), which exhibits antimicrobial activities but has not been shown to exhibit pore-forming activity, and the frog antimicrobial peptide dermaseptin (TC #1.C.52.1.1). If so, they are very distantly related and were not retrieved in a BLAST search.

Oxyopinins are probably α-helical with a single TMS. They disrupt biological and artificial membranes and open oligomeric, non-selective, ion pores (Corzo et al., 2002). They undoubtedly form oligomeric channels.

The transport reaction catalyzed by oxyopinins is:

small molecules (in) small molecules (out)